porphobilinogen(1-) (Homo sapiens): relations recorded in Recon X
The pairs below are inferred automatically from reactions and complexes. Any citations are for those, not for the pair itself.

porphobilinogen(1-) is produced from 5-aminolevulinic acid.
porphobilinogen(1-) is used to produce ammonium [PMID 2875434, 7354069, 12773194]; preuroporphyrinogen(8-) [PMID 2875434, 7354069, 12773194].